equiguard
Homo sapiens, Comparative Toxicogenomics Database, MeSH C498475

Equiguard results in decreased expression of protein:
- AR, CCND1, CCNE1, CDKN1B, KLK3 (PMID 15547720)

Equiguard results in increased expression of protein:
- CDKN1B (PMID 15547720)

Equiguard results in decreased phosphorylation of protein:
- RB1 (PMID 15547720)
